MNXR134313: Cellobiose:quinone 1-oxidoreductase

Reaction: D-cellobiono-1,5-lactone (MNXM2353) + hydroquinone (MNXM376) = D-cellobiose (MNXM726888) + 1,4-benzoquinone (MNXM740100)
Mass and charge balanced.
Compounds:
- D-cellobiono-1,5-lactone (MNXM2353; chebi:17863), C12H20O11, charge 0, SMILES O=C1O[C@H](CO)[C@@H](O[C@@H]2O[C@H](CO)[C@@H](O)[C@H](O)[C@H]2O)[C@H](O)[C@H]1O
- hydroquinone (MNXM376; chebi:17594), C6H6O2, charge 0, SMILES OC1=CC=C(O)C=C1
- D-cellobiose (MNXM726888; chebi:17057), C12H22O11, charge 0, SMILES OC[C@H]1O[C@@H](O[C@H]2[C@H](O)[C@@H](O)C(O)O[C@@H]2CO)[C@H](O)[C@@H](O)[C@@H]1O
- 1,4-benzoquinone (MNXM740100; chebi:16509), C6H4O2, charge 0, SMILES O=C1C=CC(=O)C=C1
EC numbers: 1.1.99.18 (cellobiose dehydrogenase (acceptor))

The same reaction in each source database:
- ModelSEED rxn01700 (Cellobiose:quinone 1-oxidoreductase; R02365): CELB + Chinone = Quinol + Cellobiose-1,5-lactone
